Reaction: NADH + H+ + Estrone 3-sulfate <-> NAD+ + Estradiol-17beta 3-sulfate (SABIO-RK)

Mesocricetus auratus: 3alpha(17beta)-hydroxysteroid dehydrogenase (NAD+) (EC 1.1.1.239). Source: Demonstration of 3 alpha(17 beta)-hydroxysteroid dehydrogenase distinct from 3 alpha-hydroxysteroid dehydrogenase in hamster liver (PMID 2317205).
  - NADH + H+ + Estrone 3-sulfate => NAD+ + Estradiol-17beta 3-sulfate; tissue liver; rate law Michaelis-Menten; pH 7.5, 25 °C; concentration(NADH) 0.0002 M, concentration(Estrone 3-sulfate) 1e-05 M, kcat 0.006667 s^-1